Pathway: glycerol degradation via glycerol kinase pathway
Organism: Janthinobacterium sp. (strain Marseille) (Minibacterium massiliensis)

Class: Polyol metabolism

Sub-pathway: sn-glycerol 3-phosphate from glycerol
Step 1 of 1: Glycerol kinase, gene glpK (mma_0268), UniProt A6SUL1, EC 2.7.1.30
  glycerol + ATP = sn-glycerol 3-phosphate + ADP + H(+) [RHEA:21644]
  Regulation: Inhibited by fructose 1,6-bisphosphate (FBP).
  Evidence for the pathway: by sequence model
